AraR regulon
Anoxybacillus flavithermus WK1, RegPrecise 3

Biological process: Arabinose utilization
Effector: Arabinose
Regulator family: GntR/Others
Regulator locus tag: Aflv_0528
Regulog: AraR - Bacillales
Regulator type: Transcription factor
Regulation mode: repressor
Size: 6 genes in 2 operons
Method: comparative genomics reconstruction; positions are relative to the first gene's start codon

Regulated operons:
Operon araR
  Site: AAATATATACGTACAAATAA at -81 (score 5.9)
  araR (Aflv_0528): Transcriptional repressor of arabinoside utilization, GntR family
Operon araD-araB-araA-abf5-abfA
  Site: AAAAATGTACGTACAAAATT at -54 (score 5.7)
  araD (Aflv_0529): L-ribulose-5-phosphate 4-epimerase (EC 5.1.3.4)
  araB (Aflv_0530): Ribulokinase (EC 2.7.1.16)
  araA (Aflv_0531): L-arabinose isomerase (EC 5.3.1.4)
  abf5 (Aflv_0532): Alpha-L-arabinofuranosidase II precursor
  abfA (Aflv_0533): Alpha-N-arabinofuranosidase (EC 3.2.1.55)
